Automatic matches of the figure's words to Homo sapiens gene names (unchecked): TLR4, MYD88, TRAF6, DAB2, IRF3, IFNG, CSF1R, CSF1, SRC, JAK2, IL6, CD80, CD86
Automatic matches of the figure's words to Mus musculus gene names (unchecked): Myd88, Traf6, Dab2, Irf3, Ifng, Csf1r, Csf1, Src, Jak2, Il6, Cd80, Cd86

Caption: Dab2 modulates inflammatory pathways in macrophages and dendritic cells. (A) DAB2 modulates MyD88-dependent (1) and TRIF-dependent TLR signaling in macrophages (2), as well as their response to CSF-1 (3). (1) DAB2 direct interaction with TRAF-6 inhibits the downstream cascade that leads to NF-κB translocation to the nucleus and induction of inflammatory genes. (2) DAB2 binding to clathrin inhibits TLR4 loading into endosomes and triggering of TRIF-mediated IRF3 activation, necessary to induce type I interferon and RANTES. Stimulation of TLR4 by LPS triggers the dissociation of DAB2 from TRAF6 (1) or clathrin (2) thus promoting these signaling pathways. (3) Dab2 transcription is repressed by IFNγ/ICSBP during macrophage differentiation with CSF-1, but absence of ICSBP promotes DAB2 expression. In this context, CSF-1 induces DAB2 phosphorylation, accumulation at the cell surface and promotion of adhesion and spreading, as well as inhibition of proliferation. (B) GM-CSF-induced differentiation of BMDCs promotes DAB2 expression in a STAT5- and PI3K/AKT-dependent fashion. hnRNP E1 phosphorylation by AKT enhances DAB2 protein levels, which inhibits expression of activation markers and inflammatory cytokines. TLR4 activation in DCs induces NF-κB activation via Src/PI3K/AKT pathway. Quercetin dampens this pathway by stimulating DAB2 expression in LPS-treated BMDCs, which inhibits the induction of inflammatory cytokines, likely through direct interaction between DAB2 and c-Src. BMDCs, bone marrow–derived dendritic cells; ISRE, IFN-stimulated response elements; ICSBP, interferon consensus sequence binding protein.
Paper: Emerging Roles of Disabled Homolog 2 (DAB2) in Immune Regulation. Vanessa Figliuolo da Paz, et al. Front Immunol. 2020;11:580302. PMC7593574, F2
Pathway figure: Dab2 modulates inflammatory pathways in macrophages and dendritic cells
